Curated chemical-gene interactions, Comparative Toxicogenomics Database
Organism: Murinae

Interactions in context:
- the compound inhibits the reaction [[KCNJ3 protein binds to KCNJ6 protein] which results in increased transport of Potassium] (PMID 17021048)
- the compound results in decreased activity of [KCNJ3 protein binds to KCNJ6 protein] (PMID 17021048)

Compound: barium chloride (MeSH C024986)
